SynGO synapse annotation of Chrna6
GO-CAM causal activity model. Organism: Rattus norvegicus.
Rationale: Detection of nAchRs subunits in sub synaptic fractions of rodent striatal synaptosomes with Western Blot 22/11/2017 Pim - The authors mention enrichment of PSD, but I allow annotation to the less specific term postsynaptic membrane to reflect the dirty nature of the preparation. - Based on the known transmembrane topology of the protein, the "integral component of ... membrane" term was chosen.. Experimental description: The animals used in this work were male Wistar rats (10-14 weeks old) and male C57BL/6 mice (10-12 weeks old) obtained from Charles River (Barcelona, Spain).
Gene products: Chrna6

Annotated activities:
1. activity of Chrna6 [cell fractionation, immunodetection assay, qualitative western immunoblotting: PMID 24607281]
   occurs in: postsynaptic membrane (part of striatum) [PMID 24607281]